SLN1 (SGD:S000001409)
Organism: Saccharomyces cerevisiae S288C
Type: Gene Ontology causal activity model

Annotated activities:
- SLN1 has histidine phosphotransfer kinase activity [mutant phenotype: PMID 12455952]
- SLN1 acts in osmosensory signaling via phosphorelay pathway [direct assay: PMID 8808622]
- SLN1 has osmosensor activity [direct assay: PMID 12821642]
- SLN1 has protein histidine kinase activity [direct assay: PMID 8808622]
Other statements:
- SLN1 (located in cell periphery) [high throughput direct assay: PMID 26928762]
- SLN1 (located in plasma membrane) [direct assay: PMID 14665464]